# betI regulon

Organism: Pseudomonas aeruginosa PAO1
Source: Abasy Atlas

Repressed targets (3):
- betB (PA5373), betaine aldehyde dehydrogenase: strong evidence
- betA (PA5372), choline dehydrogenase: strong evidence
- gbdR (PA5380), protein GbdR: strong evidence

Regulator gene: PA5374, BetI family transcriptional regulator
